RHEA:31183: decanoyl-CoA + acetyl-CoA = 3-oxododecanoyl-CoA + CoA

Participants:
- decanoyl-CoA [decanoyl-CoA(4−)]: CHEBI:61430; formula C31H50N7O17P3S, charge -4; SMILES CCCCCCCCCC(=O)SCCNC(=O)CCNC(=O)[C@H](O)C(C)(C)COP(=O)([O-])OP(=O)([O-])OC[C@H]1O[C@@H](n2cnc3c(N)ncnc32)[C@H](O)[C@@H]1OP(=O)([O-])[O-]
- acetyl-CoA [acetyl-CoA(4−)]: CHEBI:57288; formula C23H34N7O17P3S, charge -4; SMILES CC(=O)SCCNC(=O)CCNC(=O)[C@H](O)C(C)(C)COP(=O)([O-])OP(=O)([O-])OC[C@H]1O[C@@H](n2cnc3c(N)ncnc32)[C@H](O)[C@@H]1OP(=O)([O-])[O-]
- 3-oxododecanoyl-CoA [3-oxolauroyl-CoA(4−)]: CHEBI:62615; formula C33H52N7O18P3S, charge -4; SMILES CCCCCCCCCC(=O)CC(=O)SCCNC(=O)CCNC(=O)[C@H](O)C(C)(C)COP(=O)([O-])OP(=O)([O-])OC[C@H]1O[C@@H](n2cnc3c(N)ncnc32)[C@H](O)[C@@H]1OP(=O)([O-])[O-]
- CoA [coenzyme A(4−)]: CHEBI:57287; formula C21H32N7O16P3S, charge -4; SMILES CC(C)(COP(=O)([O-])OP(=O)([O-])OC[C@H]1O[C@@H](n2cnc3c(N)ncnc32)[C@H](O)[C@@H]1OP(=O)([O-])[O-])[C@@H](O)C(=O)NCCC(=O)NCCS
Reaction SMILES (left to right): CCCCCCCCCC(=O)SCCNC(=O)CCNC(=O)[C@H](O)C(C)(C)COP(=O)([O-])OP(=O)([O-])OC[C@H]1O[C@@H](N2C=NC3=C(N)N=CN=C32)[C@H](O)[C@@H]1OP(=O)([O-])[O-].CC(=O)SCCNC(=O)CCNC(=O)[C@H](O)C(C)(C)COP(=O)([O-])OP(=O)([O-])OC[C@H]1O[C@@H](N2C=NC3=C2N=CN=C3N)[C@H](O)[C@@H]1OP(=O)([O-])[O-]>>CCCCCCCCCC(=O)CC(=O)SCCNC(=O)CCNC(=O)[C@H](O)C(C)(C)COP(=O)([O-])OP(=O)([O-])OC[C@H]1O[C@@H](N2C=NC3=C2N=CN=C3N)[C@H](O)[C@@H]1OP(=O)([O-])[O-].CC(C)(COP(=O)([O-])OP(=O)([O-])OC[C@H]1O[C@@H](N2C=NC3=C2N=CN=C3N)[C@H](O)[C@@H]1OP(=O)([O-])[O-])[C@@H](O)C(=O)NCCC(=O)NCCS
Status: approved, chemically balanced.
Gene Ontology function: GO:0003988 acetyl-CoA C-acyltransferase activity
Cross-references: Reactome R-HSA-77309.4; KEGG R04742
Specific form of: a medium-chain fatty acyl-CoA + acetyl-CoA = a medium-chain 3-oxoacyl-CoA + CoA (RHEA:78903)

Enzymes curated in Swiss-Prot (17 proteins, 8 organisms):
- Homo sapiens (Human): ACAA1, 3-ketoacyl-CoA thiolase, peroxisomal (P09110; physiological direction right-to-left; by similarity); SCP2, Sterol carrier protein 2 (P22307; physiological direction right-to-left; by similarity); HADHB, Trifunctional enzyme subunit beta, mitochondrial (P55084; physiological direction right-to-left; experimental; PMID:8163672)
- Rattus norvegicus (Rat): Acaa1b, 3-ketoacyl-CoA thiolase B, peroxisomal (P07871; physiological direction right-to-left; by similarity); Scp2, Sterol carrier protein 2 (P11915; physiological direction right-to-left; experimental; PMID:9325339); Acaa1a, 3-ketoacyl-CoA thiolase A, peroxisomal (P21775; physiological direction right-to-left; experimental; PMID:9325339); Hadhb, Trifunctional enzyme subunit beta, mitochondrial (Q60587; physiological direction right-to-left; by similarity)
- Bos taurus (Bovine): HADHB, Trifunctional enzyme subunit beta, mitochondrial (O46629; physiological direction right-to-left; by similarity); SCP2, Sterol carrier protein 2 (P07857; physiological direction right-to-left; by similarity)
- Gallus gallus (Chicken): SCP2, Sterol carrier protein 2 (Q07598; physiological direction right-to-left; by similarity)
- Macaca fascicularis (Crab-eating macaque) (Cynomolgus monkey): HADHB, Trifunctional enzyme subunit beta, mitochondrial (Q8HXX4; physiological direction right-to-left; by similarity)
- Mus musculus (Mouse): Scp2, Sterol carrier protein 2 (P32020; physiological direction right-to-left; by similarity); Acaa1b, 3-ketoacyl-CoA thiolase B, peroxisomal (Q8VCH0; physiological direction right-to-left; by similarity); Acaa1a, 3-ketoacyl-CoA thiolase A, peroxisomal (Q921H8; physiological direction right-to-left; by similarity); Hadhb, Trifunctional enzyme subunit beta, mitochondrial (Q99JY0; physiological direction right-to-left; by similarity)
- Oryctolagus cuniculus (Rabbit): SCP2, Sterol carrier protein 2 (O62742; physiological direction right-to-left; by similarity)
- Pan troglodytes (Chimpanzee): HADHB, Trifunctional enzyme subunit beta, mitochondrial (Q5R1W7; physiological direction right-to-left; by similarity)

Literature: PMID:8163672, PMID:9325339
